Kinetic measurements of one enzymatic reaction
Aspergillus fumigatus: With oxygen as acceptor (EC 1.5.3), fsqB (Q4WD43). Source: Oxidative cyclization of N-methyl-dopa by a fungal flavoenzyme of the amine oxidase family (PMID 30194285).
  - forward direction; cofactor FAD; recombinant; 25 °C; kcat/Km(N-Methyl-L-dopa) 3e+04 ± 3000 M^-1 s^-1, concentration(N-Methyl-L-dopa) 0 to 0.005 M, concentration(unknown compound) 1e-05 M, kcat 8.2 ± 0.2 s^-1, Km(N-Methyl-L-dopa) 0.00027 ± 2e-05 M

Reaction: O2 + N-Methyl-L-dopa <-> H2O2 + (3S)-7,8-Dihydroxy-1,2,3,4-tetrahydroisoquinoline-3-carboxylate (SABIO-RK)